MNXR191200: TMDSf

Reaction: (6R)-5,10-methylene-5,6,7,8-tetrahydrofolate + FMNH2 + 2 H(+) + dUMP = (6S)-5,6,7,8-tetrahydrofolate + FMN + dTMP
Mass and charge balanced.
Compounds:
- (6R)-5,10-methylene-5,6,7,8-tetrahydrofolate (MNXM1102150; chebi:15636), C20H21N7O6, charge -2, SMILES NC1=NC2=C(C(=O)N1)N1CN(C3=CC=C(C(=O)N[C@@H](CCC(=O)[O-])C(=O)[O-])C=C3)C[C@H]1CN2
- FMNH2 (MNXM1107623; chebi:57618), C17H21N4O9P, charge -2, SMILES CC1=C(C)C=C2C(=C1)NC1=C(NC(=O)NC1=O)N2C[C@H](O)[C@H](O)[C@H](O)COP(=O)([O-])[O-]
- H(+) (MNXM1; mnx:PROTON), H, charge 1, SMILES [H+]
- dUMP (MNXM234; chebi:246422), C9H11N2O8P, charge -2, SMILES O=C1C=CN([C@H]2C[C@H](O)[C@@H](COP(=O)([O-])[O-])O2)C(=O)N1
- (6S)-5,6,7,8-tetrahydrofolate (MNXM1103936; chebi:57453), C19H21N7O6, charge -2, SMILES NC1=NC2=C(N[C@@H](CNC3=CC=C(C(=O)N[C@@H](CCC(=O)[O-])C(=O)[O-])C=C3)CN2)C(=O)N1
- FMN (MNXM1364147; chebi:17621), C17H21N4O9P, charge 0, SMILES CC1=C(C)C=C2C(=C1)N=C1C(=O)NC(=O)N=C1N2C[C@H](O)[C@H](O)[C@H](O)COP(=O)(O)O
- dTMP (MNXM257; chebi:63528), C10H13N2O8P, charge -2, SMILES CC1=CN([C@H]2C[C@H](O)[C@@H](COP(=O)([O-])[O-])O2)C(=O)NC1=O
EC numbers: 2.1.1.45 (thymidylate synthase)

The same reaction in each source database:
- BiGG TMDSf: DTMP C10H13N2O8P + FMN C17H19N4O9P + 5,6,7,8-Tetrahydrofolate = DUMP C9H11N2O8P + Reduced FMN + 5,10-Methylenetetrahydrofolate
- ModelSEED rxn11007 (TMDSf; thymidylatesynthase-Flavin-dependent): 5-10-Methylenetetrahydrofolate + dUMP + FMNH2 = FMN + Tetrahydrofolate + dTMP
- VMH TMDSf: 5,10-Methylenetetrahydrofolate + Reduced FMN + dUMP => 5,6,7,8-Tetrahydrofolate + FMN + dTMP
